ccnk (ZFIN:ZDB-GENE-030131-5126)
GO-CAM causal activity model. Organism: Danio rerio.

Annotated activities:
- ccnk acts causally upstream of or within central nervous system development [mutant phenotype: PMID 30122539]